Pathway figure: Model for regulation of miRNA biogenesis at the Microprocessor
Paper: Emerging paradigms of regulated microRNA processing. Martin A. Newman, et al. Genes Dev. 2010 Jun 1;24(11):1086-1092. PMC2878647, F1

Caption: Model for regulation of miRNA biogenesis at the Microprocessor. Multiple signaling pathways converge on the Microprocessor via the helicases p68 and p72. These helicases have ATP-dependent and ATP-independent functions. We present a model whereby both functions affect miRNA production. The ATP-independent functions have been linked with recruitment of processing activities to RNA polymerase. This could be used by the miRNA pathway as a manner of recruitment of the Microprocessor to transcription sites. The ATP-dependent role of p68 has been described as maintenance of proper RNA secondary structure to facilitate Drosha cleavage. The components of the RNA polymerase preinitiation complex and Microprocessor are simplified. (TBP) TATA-binding protein; (TAF) TBP-associated factors; (InR) initiator element; (RE) response element.
